menaquinol oxidase (H(+)-transporting)
Rhea reaction RHEA:30259

Enzyme classification: EC 7.1.1.5, menaquinol oxidase (H(+)-transporting)
Equation: 2 a menaquinol + O2 + n H(+)(in) = 2 a menaquinone + 2 H2O(in) + n H(+)(out)
Participants:
- 2 x a menaquinol: POLYMER:9539; formula C11H10O2(C5H8)n, charge (0)(0)n; polymer of CHEBI:18151
- O2 [dioxygen]: CHEBI:15379; formula O2, charge 0; SMILES O=O
- n x H(+) [hydron] (inside): CHEBI:15378; formula H, charge 1; SMILES [H+]
- 2 x a menaquinone: POLYMER:9537; formula C11H8O2(C5H8)n, charge (0)(0)n; polymer of CHEBI:16374
- 2 x H2O [water] (inside): CHEBI:15377; formula H2O, charge 0; SMILES O
- n x H(+) [hydron] (outside): CHEBI:15378; formula H, charge 1; SMILES [H+]
Status: approved, transport across a membrane, chemically balanced.
Cross-references: MetaCyc RXN-12164; KEGG R09492
Specific form of: 2 a quinol + O2 = 2 a quinone + 2 H2O (RHEA:55376)

Literature: PMID:8388393, PMID:7575098, PMID:20351111
